EC 1.10.3.2: laccase

Other names: urishiol oxidase
Class: Oxidoreductases (EC 1.-.-.-) > Acting on diphenols and related substances as donors (EC 1.10.-.-) > With oxygen as acceptor (EC 1.10.3.-)
Reaction catalysed:
- 4 hydroquinone + O2 = 4 benzosemiquinone + 2 H2O
Rhea reactions: 4 hydroquinone + O2 = 4 benzosemiquinone + 2 H2O (RHEA:11276)
Comments:
- A group of multi-copper proteins of low specificity.
- Acts on both o- and p-quinols, and often acting also on aminophenols and phenylenediamine.
- The semiquinone may react further either enzymically or non-enzymically.
Cofactors recorded on its proteins: Cu cation (95), Cu(2+) (4)

Swiss-Prot proteins (106 in 43 organisms):
- Agaricus bisporus (White button mushroom): lcc1 (Q12541), lcc2 (Q12542)
- Agaricus placomyces (Mushroom): B3EWI3
- Anopheles gambiae (African malaria mosquito): Lac2 (Q58IU3), A5YVV0
- Anopheles sinensis (Mosquito): Lac2 (A0A084WL27)
- Apis mellifera (Honeybee): lac2 (A0A7M7GPP7)
- Arabidopsis thaliana (Mouse-ear cress): LAC10 (Q6ID18), LAC11 (Q8VZA1), LAC12 (Q9FLB5), LAC13 (Q9LYQ2), LAC14 (Q9FY79), TT10 (Q84J37), LAC16 (Q1PDH6), LAC17 (Q9FJD5), LAC1 (Q9LMS3), LAC2 (O81081), LAC3 (Q56YT0), IRX12 (O80434), LAC5 (Q9SIY8), LAC6 (Q9ZPY2), LAC7 (Q9SR40), LAC8 (Q9LFD2), LAC9 (Q9LFD1)
- Aspergillus nidulans (strain FGSC A4 / ATCC 38163 / CBS 112.46 / NRRL 194 / M139) (Emericella nidulans): yA (P17489)
- Bacillus stratosphericus: cotA (A0A7T1FRB0)
- Bacillus subtilis (strain 168): cotA (P07788)
- Bombyx mori (Silk moth): Laccase2 (A0A8R2QVC6)
- Botrytis cinerea (Noble rot fungus) (Botryotinia fuckeliana): lcc1 (Q12570), lcc2 (Q96WM9), lcc3 (Q96UM2)
- Cerrena unicolor (Canker rot fungus) (Daedalea unicolor): P85308, P85430, P85149, P86328, P86327
- Cryphonectria parasitica (Chestnut blight fungus) (Endothia parasitica): LAC-1 (Q03966)
- Cryptococcus deneoformans (strain B-3501A) (Cryptococcus neoformans var. neoformans serotype D): LAC1 (Q55P57)
- Cryptococcus neoformans (strain H99 / ATCC 208821 / CBS 10515 / FGSC 9487) (Cryptococcus neoformans var. grubii serotype A): LAC1 (J9VY90), LAC2 (J9VQZ4)
- Drosophila melanogaster (Fruit fly): stw (A1Z6F5)
- Fomitopsis schrenkii (Brown rot fungus): LCC1 (S8FIE4), LCC2 (S8FGV1)
- Galerina sp. (strain DSM 22662 / HC1): P86351
- Ganoderma australe (Bracket fungus) (Polyporus australis): C0HLV7
- Haloferax volcanii (strain ATCC 29605 / DSM 3757 / JCM 8879 / NBRC 14742 / NCIMB 2012 / VKM B-1768 / DS2) (Halobacterium volcanii): lccA (D4GPK6)
- Hericium coralloides (Coral tooth fungus) (Hericium ramosum): B3A0L4
- Lepiota magnispora (Mushroom) (Lepiota ventriosospora): B3EWG2
- Manduca sexta (Tobacco hawkmoth) (Tobacco hornworm): Q8I8Y0
- Megacopta punctatissima (Japanese common plataspid stinkbug): laccase2 (E9RH11)
- Melanocarpus albomyces (Myriococcum albomyces): LAC1 (Q70KY3)
- Monochamus alternatus (Japanese pine sawyer beetle): A7XQS2
- Neurospora crassa (strain ATCC 24698 / 74-OR23-1A / CBS 708.71 / DSM 1257 / FGSC 987): lacc (P06811)
- Nysius plebeius (Australian false chinch bug): laccase2 (E9RH12)
- Oryza sativa subsp. indica (Rice): LAC18 (A2XCN6), LAC19 (A2Y9C5), LAC20 (A2Y9C2)
- Oryza sativa subsp. japonica (Rice): LAC10 (Q10ND7), LAC11 (Q0DHL5), LAC12 (B9FJH4), LAC13 (P0DKK6), LAC14 (Q69L99), LAC15 (Q339K6), LAC16 (Q7XE50), LAC17 (Q2RBK2), LAC18 (Q53LU4), LAC19 (Q2R0L2), LAC1 (Q5ZCW1), LAC20 (Q2R0L0), LAC21 (Q2QZ80), LAC22 (Q0IQU1), LAC23 (Q2QYS3), LAC24 (Q2QUN2), LAC25 (Q0IP28), LAC2 (Q8RYM9), LAC3 (Q941X2), LAC4 (Q5N9X2), LAC5 (Q5N9W4), LAC6 (Q5N7A3), LAC7 (Q5N7B4), LAC8 (Q0JHP8), LAC9 (Q6Z8L2)
- Phlebia radiata (Wrinkled crust fungus): LAC (Q01679)
- Pleurotus ostreatus (Oyster mushroom) (Agaricus ostreatus): POX1 (Q12729), POX2 (Q12739)
- Podospora anserina (Pleurage anserina): LAC2 (P78722)
- Pycnoporus cinnabarinus (Cinnabar-red polypore) (Trametes cinnabarina): LCC3-1 (O59896)
- Riptortus pedestris (Bean bug): laccase2 (E9RH10)
- Sanghuangporus baumii (Phellinus baumii): C0HJB2
- Thanatephorus cucumeris (Black scurf of potato) (Rhizoctonia solani): LCC1 (P56193), LCC2 (Q02075), LCC3 (Q02079), LCC4 (Q02081)
- Trametes hirsuta (White-rot fungus) (Coriolus hirsutus): Q02497, C0HLV6
- Trametes maxima (White-rot fungus) (Cerrena maxima): D0VWU3
- Trametes versicolor (White-rot fungus) (Coriolus versicolor): LCC2 (Q12718), LCC4 (Q12719), LCC5 (Q12717)
- Trametes villosa (White-rot fungus): LCC1 (Q99044), LCC2 (Q99046), LCC3 (Q99049), LCC4 (Q99055), LCC5 (Q99056)
- Tribolium castaneum (Red flour beetle): Q49I41
- Trichophyton mentagrophytes (strain ATCC MYA-4681 / CBS 112371) (Arthroderma benhamiae): ARB_05828 (D4APX3)
